Possible Homo sapiens genes, matched automatically to the figure's text: IFNAR1, IFNAR2, STAT1, IRF9, STAT2, IRF3, MX1, ISG15, CXCL10

Caption: Comparison of typical innate immune signaling cascades (top panel) with those activated by CJD infection (bottom panel). The pathway diagram has been adapted from . Dotted lines indicate interactions that are indirect or hypothetical. Typical innate immune responses are initiated by recognition of certain foreign protein motifs, mediated by toll-like receptors (TLRs) or other molecules (at A). This leads to the activation of NFκB and IRF-3 transcription factors, which induce the expression of interferons, RANTES, ISG15, CXCL10, and other genes as part of a primary response (at B). Newly synthesized interferons (at C), acting through the type I interferon receptor (IFNAR1/2), activate the STAT1/STAT2/IRF-9 transcription factor complex and instigate two major effects. First, this complex amplifies the expression of some primary response genes (at D). Second, this complex stimulates the expression of a distinct set of transcripts, termed secondary response genes (at E). One of these secondary response genes, the IRF-7 transcription factor, augments transcription of type I interferons and thus completes a positive feedback loop in the innate immune response (at F). In comparison to nonspecific stimuli, the CJD agent does not appear to follow the same recognition pathway (G) leading to increased interferon transcription (H) or synthesis (I). The CJD agent instead elevates certain primary (J) and secondary (K) response genes in an interferon-independent manner, which may involve IRF family transcription factors. The induction of IRF-7 in CJD microglia in principle should result in positive feedback onto the IFNβ promoter (L), priming the cells to exhibit a potentiated response to a challenge stimulus such as poly I:C.
Paper: Early induction of interferon-responsive mRNAs in Creutzfeldt-Jakob disease. Christopher A Baker, et al. J Neurovirol. ;10(1):29-40. PMC4624297, F4
Pathway figure: Comparison of typical innate immune signaling cascades (top panel) with those activated by CJD infection (bottom panel)
